trehalose biosynthesis I in Acinetobacter baylyi ADP1
Subsystem of OptFlux repository model iAbaylyiV4, a genome-scale metabolic model of Acinetobacter baylyi ADP1. It holds 1 reaction and 1 gene.
The model file names no subsystems; reactions are grouped by the subsystem or pathway that their identifiers have in BiGG, VMH, KEGG or MetaCyc, so a group may be only a fragment of its pathway.

1. alpha,alpha-trehalose-phosphate synthase (udp-forming) (TREHALOSE6PSYN-RXN)
   glucose-6-phosphate + udp-d-glucose => alpha,alpha-trehalose 6-phosphate + udp  (cytosol)
   Genes: otsA [ACIAD1774]